ManR regulon
Staphylococcus aureus subsp. aureus N315, RegPrecise 3

Biological process: Mannose utilization
Effector: ManP, mannose-specific enzyme IIBCA PTS component; HPr, phosphocarrier protein
Regulator family: BglG
Regulator locus tag: SA2433
Regulog: ManR - Staphylococcaceae
Regulator type: Transcription factor
Regulation mode: activator
Size: 2 genes in 1 operons
Method: comparative genomics reconstruction; positions are relative to the first gene's start codon

Regulated operons:
Operon manP-manA
  Site: ATTGCCACTAGTAACGGTAAT at -76 (score 6.7)
  manP (SA2434): PTS system, mannose-specific IIB component (EC 2.7.1.69) / PTS system, mannose-specific IIC component (EC 2.7.1.69) / PTS system, mannose-specific IIA component (EC 2.7.1.69)
  manA (SA2435): Mannose-6-phosphate isomerase (EC 5.3.1.8)
